Ortholog: 2,4-dichlorophenoxyacetate dioxygenase
KEGG ortholog K06912
Symbol: tfdA
EC: 1.14.11.83

[Reactions catalysed]
* 2,4-Dichlorophenoxyacetate + 2-Oxoglutarate + Oxygen <=> 2,4-Dichlorophenol + Glyoxylate + Succinate + CO2 (R05419)
* 4-Chlorophenoxyacetate + 2-Oxoglutarate + Oxygen <=> 4-Chlorophenol + Glyoxylate + Succinate + CO2 (R05493)

[Pathways]
* Chlorocyclohexane and chlorobenzene degradation (map00361)
* Microbial metabolism in diverse environments (map01120)
* Degradation of aromatic compounds (map01220)

[References]
* Suwa Y et al. Characterization of a chromosomally encoded 2,4-dichlorophenoxyacetic acid/alpha-ketoglutarate dioxygenase from Burkholderia sp. strain RASC. Appl Environ Microbiol 62:2464-9 (1996) PMID:8779585
* Kitagawa W et al. Novel 2,4-dichlorophenoxyacetic acid degradation genes from oligotrophic Bradyrhizobium sp. strain HW13 isolated from a pristine environment. J Bacteriol 184:509-18 (2002) doi:10.1128/JB.184.2.509-518.2002
